disulfoglucosamine-6-sulfatase
Rhea reaction RHEA:15517

Enzyme classification: EC 3.1.6.11, disulfoglucosamine-6-sulfatase
Equation: N(2),6-disulfo-D-glucosamine + H2O = N-sulfo-D-glucosamine + sulfate + H(+)
Participants:
- N(2),6-disulfo-D-glucosamine [2-N,6-O-disulfonato-D-glucosamine(2−)]: CHEBI:58102; formula C6H11NO11S2, charge -2; SMILES O=C[C@H](NS(=O)(=O)[O-])[C@@H](O)[C@H](O)[C@H](O)COS(=O)(=O)[O-]
- H2O [water]: CHEBI:15377; formula H2O, charge 0; SMILES O
- N-sulfo-D-glucosamine [N-sulfo-D-glucosamine(1−)]: CHEBI:57868; formula C6H12NO8S, charge -1; SMILES O=S(=O)([O-])N[C@H]1C(O)O[C@H](CO)[C@@H](O)[C@@H]1O
- sulfate: CHEBI:16189; formula O4S, charge -2; SMILES O=S(=O)([O-])[O-]
- H(+) [hydron]: CHEBI:15378; formula H, charge 1; SMILES [H+]
Reaction SMILES (left to right): [H]C(=O)[C@H](NS(=O)(=O)[O-])[C@@H](O)[C@H](O)[C@H](O)COS(=O)(=O)[O-].[H]O[H]>>O=S(=O)([O-])N[C@H]1C(O)O[C@H](CO)[C@@H](O)[C@@H]1O.O=S(=O)([O-])[O-].[H+]
Status: approved, chemically balanced.
Gene Ontology function: GO:0047871 disulfoglucosamine-6-sulfatase activity
Cross-references: MetaCyc DISULFOGLUCOSAMINE-6-SULFATASE-RXN; KEGG R03216

Literature: PMID:5775690
